Ihh and Runx2/Runx3 Signaling Interact to Coordinate Early Chondrogenesis: A Mouse Model
Ihh and Runx2/Runx3 Signaling Interact to Coordinate Early Chondrogenesis: A Mouse Model. Eun-Jung Kim, et al. PLoS One. 2013;8(2):e55296. PMC3562241, F6

(A) The cartilage in the Ihh −/− mutant limbs is shorter than that in the wild-type limbs at E14.5. This phenotype becomes progressively more severe by the time of birth, and the mice die at birth. When Ihh is blocked temporarily at E12.5, the cartilage primordium is shorter and similar to the Ihh−/− mouse limbs at E14.5. Then, because Ihh is restored to the epiphyseal plate, the bone is well formed but short. Nevertheless, these short-boned mice can survive. (B) The binding of Ihh, which is the signal from prechondrocyte to the Ptch1 receptor of perichondrial cells, relieves Smo inhibition, leading to the activation of Gli. GliA then translocates to the nucleus to control the transcription of the Ihh target genes Runx2 and Runx3 to promote perichondrocyte differentiation.

Automatic matches of the figure's words to Homo sapiens gene names (unchecked): IH, IHH, PTCH1, SMO, RUNX2, RUNX3
